Reaction: 11beta-hydroxyprogesterone (MNXM1369116) + 2 an oxidized ferredoxin [iron-sulfur] cluster (MNXM178) + H2O (WATER) = 2 a reduced ferredoxin [iron-sulfur] cluster (MNXM169) + 2 H(+) (MNXM1) + progesterone (MNXM730474) + O2 (MNXM735438)
Mass and charge balanced.

The same reaction in each source database:
- KEGG: Progesterone + 2 Reduced ferredoxin + Oxygen + 2 H+ <=> 11beta-Hydroxyprogesterone + 2 Oxidized ferredoxin + H2O

Names: progesterone,reduced ferredoxin:oxygen oxidoreductase (11-hydroxylating); steroid 11beta-monooxygenase
EC numbers: 1.14.15.4 (steroid 11beta-monooxygenase)
Source identifiers: KEGG R02218
MetaNetX MNXR107383
